Organism: Xanthomonas campestris pv. campestris (strain B100)

Sub-pathway: L-serine from 3-phospho-D-glycerate
Step 2 of 3: Phosphoserine aminotransferase, gene serC (xcc-b100_2671), UniProt B0RUW3, EC 2.6.1.52
  O-phospho-L-serine + 2-oxoglutarate = 3-phosphooxypyruvate + L-glutamate [RHEA:14329]
  4-(phosphooxy)-L-threonine + 2-oxoglutarate = (R)-3-hydroxy-2-oxo-4-phosphooxybutanoate + L-glutamate [RHEA:16573]
  Cofactors: pyridoxal 5'-phosphate
  Location: Cytoplasm
  Evidence for the pathway: by sequence model

Pathway: L-serine biosynthesis (amino-acid biosynthesis) in Xanthomonas campestris pv. campestris (strain B100).
